Relations between molecules in a Homo sapiens pathway from NCI Pathway Interaction Database (part 2 of 2).
These relations were computed from reaction records, so a cited paper may support only one of the underlying steps.

- LCK changes the state of PIK3CA [PMID 1652056, 7544353, 7629060, 7982920, 8034624, 8034711 and 38 more]; PPP3CB [PMID 1883394, 8125934, 9846481, 10677043, 11287959, 11972023 and 11 more]; PRKCA [PMID 1708307, 1883394, 8125934, 8316840, 8319594, 8486706 and 37 more]; PRKCB [PMID 1708307, 1883394, 7737351, 8125934, 8316840, 8319594 and 34 more]; PRKCD [PMID 1708307, 1883394, 7935392, 8125934, 8316840, 8319594 and 38 more]; PRKCG [PMID 1708307, 1883394, 8125934, 8316840, 8319594, 8903320 and 31 more]; PRRT2 [PMID 1708307, 1883394, 8125934, 8316840, 8903320, 9115251 and 30 more]; PTK2B [PMID 1883394, 8125934, 9846481, 10677043, 11287959, 11972023 and 12 more]; PTK2 [PMID 1883394, 8125934, 9846481, 10446041, 10583594, 10677043 and 17 more]; RAC1 [PMID 1374684, 1381348, 1652056, 2466336, 2833705, 7543144 and 207 more]; RASGRP2 [PMID 1708307, 1883394, 8125934, 8316840, 8903320, 9115251 and 30 more]; SGK1 [PMID 1652056, 7982920, 8052307, 9029085, 9307042, 9593664 and 25 more]; SOS1 [PMID 1374684, 1381348, 1652056, 1708307, 2466336, 2833705 and 177 more]; SPHK1 [PMID 1883394, 8125934, 9846481, 10463951, 10677043, 11287959 and 11 more]; VAV2 [PMID 1374684, 1381348, 1652056, 1708307, 2466336, 2833705 and 163 more].
- MAP2K1 changes the state of MAPK1 [PMID 1330321, 1381507, 3287375, 7559390, 7651428, 7898932 and 983 more]; MAPK3 [PMID 1330321, 1381507, 1835084, 3287375, 7535768, 7559390 and 1109 more].
- Each of ORAI1, TRPC3 changes the state of CALM1 [PMID 1309948, 1883394, 2457808, 2844759, 5961668, 6122609 and 83 more]; CALM2, CALM3 [PMID 1883394, 8125934, 9846481, 10677043, 11287959, 11972023 and 13 more]; CAMK2A [PMID 1883394, 8125934, 9846481, 10677043, 10777564, 11287959 and 16 more]; CSNK1A1 [PMID 1883394, 8125934, 9630228, 9846481, 10677043, 11287959 and 11 more]; FKBP1A [PMID 1715244, 1883394, 8125934, 9846481, 10677043, 11287959 and 11 more]; MAPK1, MAPK3 [PMID 1330321, 1883394, 7898932, 7992057, 8125934, 8223433 and 84 more]; NFATC2 [PMID 1309948, 1883394, 2457808, 2844759, 5961668, 6218823 and 74 more]; NFATC3 [PMID 1309948, 1883394, 2457808, 2844759, 5961668, 6218823 and 71 more]; NOS3 [PMID 1883394, 8125934, 9846481, 10677043, 11287959, 11972023 and 11 more]; PPP3CB [PMID 1309948, 1883394, 2457808, 2844759, 5961668, 6218823 and 75 more]; PRKCA [PMID 1309948, 1883394, 2457808, 2844759, 5961668, 6218823 and 82 more]; PRKCB [PMID 1309948, 1883394, 2457808, 2844759, 5961668, 6218823 and 76 more]; PRKCD [PMID 1309948, 1883394, 2457808, 2844759, 5961668, 6218823 and 68 more]; PRKCG [PMID 1883394, 8125934, 9296496, 9846481, 10677043, 11287959 and 12 more]; PRRT2 [PMID 1883394, 8125934, 9846481, 10677043, 11287959, 11532940 and 11 more]; PTK2B [PMID 1883394, 8125934, 9846481, 10677043, 11287959, 11972023 and 12 more]; PTK2 [PMID 1883394, 8125934, 9846481, 10583594, 10677043, 11287959 and 11 more]; RASGRP2 [PMID 1309948, 1883394, 2457808, 2844759, 5961668, 6218823 and 73 more]; SPHK1 [PMID 1883394, 8125934, 9846481, 10463951, 10677043, 11287959 and 11 more].
- PIK3CA changes the state of ABI1 [PMID 1374684, 1381348, 1652056, 2466336, 2833705, 7543144 and 164 more]; ABI2, WASF1 [PMID 1374684, 1381348, 1652056, 2466336, 2833705, 7543144 and 152 more]; ADAP1 [PMID 1652056, 7982920, 8052307, 8744948, 9029085, 9307042 and 26 more]; AKT1 [PMID 1374684, 1381348, 1652056, 2466336, 2833705, 7543144 and 701 more]; AKT2 [PMID 1374684, 1381348, 1652056, 2466336, 2833705, 7543144 and 152 more]; AKT3 [PMID 1374684, 1381348, 1652056, 2466336, 2833705, 7543144 and 145 more]; APC, ARHGEF4 [PMID 1652056, 7982920, 8052307, 8744948, 9029085, 9307042 and 26 more]; ARAP3 [PMID 1652056, 7982920, 8052307, 8744948, 9029085, 9307042 and 26 more]; ARF6 [PMID 1652056, 7982920, 8052307, 8744948, 9029085, 9307042 and 40 more]; BRK1, CYFIP2, NCKAP1, WASF2 [PMID 1374684, 1381348, 1652056, 2466336, 2833705, 7543144 and 160 more]; BTK [PMID 1374684, 1381348, 1652056, 2466336, 2833705, 7543144 and 164 more]; CYTH1 [PMID 1652056, 7982920, 8052307, 8744948, 9029085, 9072969 and 27 more]; CYTH2 [PMID 1652056, 7982920, 8052307, 8744948, 9029085, 9072969 and 29 more]; CYTH3 [PMID 1652056, 7982920, 8052307, 8744948, 9029085, 9072969 and 30 more]; DOK1 [PMID 1652056, 7982920, 8052307, 8744948, 9029085, 9307042 and 27 more]; EPS8 [PMID 1652056, 7982920, 8052307, 8744948, 9029085, 9307042 and 31 more]; GAB1 [PMID 1374684, 1381348, 1652056, 2466336, 2833705, 7543144 and 148 more]; GSN [PMID 1652056, 7982920, 8052307, 8744948, 9029085, 9307042 and 25 more]; HRAS [PMID 1549362, 1652056, 2116237, 2121370, 2833817, 7637787 and 57 more]; ITK [PMID 1374684, 1381348, 1652056, 2466336, 2833705, 7543144 and 148 more]; MTOR [PMID 1652056, 7982920, 8052307, 8744948, 9029085, 9307042 and 29 more]; PDPK1 [PMID 1374684, 1381348, 1652056, 2466336, 2833705, 7543144 and 148 more]; PRKCD [PMID 1334462, 2196173, 7499357, 8749392, 9305920, 9889098 and 9 more]; RAC1 [PMID 1374684, 1381348, 1652056, 2466336, 2833705, 7543144 and 277 more]; SGK1 [PMID 1652056, 7982920, 8052307, 8744948, 9029085, 9307042 and 27 more]; SOS1 [PMID 1374684, 1381348, 1652056, 2466336, 2833705, 7543144 and 168 more]; VAV2 [PMID 1374684, 1381348, 1652056, 2466336, 2833705, 7543144 and 157 more].
- PIK3R1 changes the state of ABI1 [PMID 1372019, 1374684, 1381348, 1652056, 2466336, 2833705 and 169 more]; ABI2, WASF1 [PMID 1372019, 1374684, 1381348, 1652056, 2466336, 2833705 and 157 more]; ADAP1 [PMID 1652056, 7982920, 8052307, 8744948, 9029085, 9307042 and 26 more]; AKT1 [PMID 1372019, 1374684, 1381348, 1652056, 2466336, 2833705 and 1447 more]; AKT2 [PMID 1372019, 1374684, 1381348, 1652056, 2466336, 2833705 and 157 more]; AKT3 [PMID 1372019, 1374684, 1381348, 1652056, 2466336, 2833705 and 150 more]; APC, ARHGEF4 [PMID 1652056, 7982920, 8052307, 8744948, 9029085, 9307042 and 26 more]; ARAP3 [PMID 1652056, 7982920, 8052307, 8744948, 9029085, 9307042 and 26 more]; ARF6 [PMID 1652056, 7982920, 8052307, 8744948, 9029085, 9307042 and 40 more]; BRK1, CYFIP2, NCKAP1, WASF2 [PMID 1372019, 1374684, 1381348, 1652056, 2466336, 2833705 and 165 more]; BTK [PMID 1372019, 1374684, 1381348, 1652056, 2466336, 2833705 and 169 more]; CYTH1 [PMID 1652056, 7982920, 8052307, 8744948, 9029085, 9072969 and 27 more]; CYTH2 [PMID 1652056, 7982920, 8052307, 8744948, 9029085, 9072969 and 29 more]; CYTH3 [PMID 1652056, 7982920, 8052307, 8744948, 9029085, 9072969 and 30 more]; DOK1 [PMID 1652056, 7982920, 8052307, 8744948, 9029085, 9307042 and 27 more]; EPS8 [PMID 1652056, 7982920, 8052307, 8744948, 9029085, 9307042 and 31 more]; GAB1 [PMID 1372019, 1374684, 1381348, 1652056, 2466336, 2833705 and 153 more]; GSN, PIK3CA [PMID 1652056, 7982920, 8052307, 8744948, 9029085, 9307042 and 25 more]; HRAS [PMID 1549362, 1652056, 2116237, 2121370, 2833817, 7637787 and 57 more]; ITK [PMID 1372019, 1374684, 1381348, 1652056, 2466336, 2833705 and 153 more]; MTOR [PMID 1652056, 7982920, 8052307, 8744948, 9029085, 9307042 and 29 more]; PDPK1 [PMID 1372019, 1374684, 1381348, 1652056, 2466336, 2833705 and 153 more]; PRKCD [PMID 1334462, 2196173, 7499357, 8749392, 9305920, 9889098 and 9 more]; RAC1 [PMID 1372019, 1374684, 1381348, 1652056, 2466336, 2833705 and 351 more]; SGK1 [PMID 1652056, 7982920, 8052307, 8744948, 9029085, 9307042 and 27 more]; SOS1 [PMID 1372019, 1374684, 1381348, 1652056, 2466336, 2833705 and 173 more]; VAV2 [PMID 1372019, 1374684, 1381348, 1652056, 2466336, 2833705 and 162 more].
- PRKCA changes the state of MAPK1, MAPK3 [PMID 1330321, 7898932, 7992057, 8223433, 8226933, 8248196 and 70 more].
- PRKCQ changes the state of CALM1, CALM2, CALM3 [PMID 1883394, 8125934, 9846481, 10677043, 11287959, 11972023 and 13 more]; CAMK2A [PMID 1883394, 8125934, 9846481, 10677043, 10777564, 11287959 and 16 more]; CSNK1A1, NFATC3 [PMID 1883394, 8125934, 9630228, 9846481, 10677043, 11287959 and 11 more]; FKBP1A [PMID 1715244, 1883394, 8125934, 9846481, 10677043, 11287959 and 11 more]; MAPK1, MAPK3 [PMID 1330321, 1381507, 1883394, 7898932, 7992057, 8125934 and 88 more]; NFATC2 [PMID 1883394, 8125934, 9846481, 10677043, 10788511, 11030334 and 14 more]; NOS3 [PMID 1883394, 8125934, 9846481, 10677043, 11287959, 11972023 and 11 more]; PPP3CB [PMID 1883394, 8125934, 9846481, 10677043, 11287959, 11972023 and 11 more]; PRKCA [PMID 1883394, 8125934, 8486706, 8903320, 9296496, 9398617 and 21 more]; PRKCB [PMID 1883394, 8125934, 8903320, 9296496, 9846481, 10327068 and 16 more]; PRKCD [PMID 1883394, 8125934, 9846481, 10677043, 11171046, 11287959 and 12 more]; PRKCG [PMID 1883394, 8125934, 9296496, 9846481, 10677043, 11287959 and 12 more]; PRRT2 [PMID 1883394, 8125934, 9846481, 10677043, 11287959, 11532940 and 11 more]; PTK2B [PMID 1883394, 8125934, 9846481, 10677043, 11287959, 11972023 and 13 more]; PTK2 [PMID 1883394, 8125934, 9846481, 10583594, 10677043, 11287959 and 11 more]; RASGRP2 [PMID 1883394, 8125934, 9846481, 10677043, 10918068, 11287959 and 12 more]; SPHK1 [PMID 1883394, 8125934, 9846481, 10463951, 10677043, 11287959 and 11 more].
- PTPN11 changes the state of ABI1 [PMID 1374684, 1381348, 1652056, 2466336, 2833705, 7543144 and 163 more]; ABI2, WASF1 [PMID 1374684, 1381348, 1652056, 2466336, 2833705, 7543144 and 151 more]; ADAP1 [PMID 1652056, 7982920, 8052307, 9029085, 9307042, 9593664 and 24 more]; AKT1 [PMID 1374684, 1381348, 1652056, 2466336, 2833705, 7543144 and 193 more]; AKT2 [PMID 1374684, 1381348, 1652056, 2466336, 2833705, 7543144 and 149 more]; AKT3 [PMID 1374684, 1381348, 1652056, 2466336, 2833705, 7543144 and 144 more]; APC, ARHGEF4 [PMID 1652056, 7982920, 8052307, 9029085, 9307042, 9593664 and 24 more]; ARAP3 [PMID 1652056, 7982920, 8052307, 9029085, 9307042, 9593664 and 24 more]; ARF6 [PMID 1652056, 7982920, 8052307, 9029085, 9307042, 9593664 and 27 more]; BRK1, CYFIP2, NCKAP1, WASF2 [PMID 1374684, 1381348, 1652056, 2466336, 2833705, 7543144 and 159 more]; BTK [PMID 1374684, 1381348, 1652056, 2466336, 2833705, 7543144 and 159 more]; CYTH1 [PMID 1652056, 7982920, 8052307, 9029085, 9072969, 9307042 and 25 more]; CYTH2 [PMID 1652056, 7982920, 8052307, 9029085, 9072969, 9307042 and 27 more]; CYTH3 [PMID 1652056, 7982920, 8052307, 9029085, 9072969, 9307042 and 28 more]; DOK1 [PMID 1652056, 7982920, 8052307, 9029085, 9307042, 9593664 and 25 more]; EPS8 [PMID 1652056, 7982920, 8052307, 9029085, 9307042, 9593664 and 29 more]; GAB1 [PMID 1374684, 1381348, 1652056, 2466336, 2833705, 7543144 and 152 more]; GSN [PMID 1652056, 7982920, 8052307, 8744948, 9029085, 9307042 and 24 more]; HRAS [PMID 1371879, 1377053, 1549362, 1569084, 1604323, 1652056 and 177 more]; IFNG, IFNGR1 [PMID 7514165, 7777519, 8156998, 8232552, 8943354, 10022928 and 1 more]; ITK [PMID 1374684, 1381348, 1652056, 2466336, 2833705, 7543144 and 147 more]; JAK1 [PMID 7514165, 7777519, 8156998, 8232552, 8943354, 10022928 and 6 more]; MTOR [PMID 1652056, 7982920, 8052307, 9029085, 9307042, 9593664 and 27 more]; PDPK1 [PMID 1374684, 1381348, 1652056, 2466336, 2833705, 7543144 and 146 more]; PIK3CA [PMID 1652056, 7982920, 8052307, 9029085, 9307042, 9593664 and 25 more]; RAC1 [PMID 1374684, 1381348, 1652056, 2466336, 2833705, 7543144 and 194 more]; SGK1 [PMID 1652056, 7982920, 8052307, 9029085, 9307042, 9593664 and 25 more]; SOS1 [PMID 1374684, 1381348, 1652056, 2466336, 2833705, 7543144 and 171 more]; VAV2 [PMID 1374684, 1381348, 1652056, 2466336, 2833705, 7543144 and 155 more].
- RAC1 changes the state of MAP3K1 [PMID 7600581, 7600582, 7992057, 8910292, 9305638, 9487126 and 10 more]; PIK3CA, PIK3R1 [PMID 1375946, 1381348, 1718989, 7499247, 7513258, 8383963 and 27 more].
- RAP1A changes the state of MAPK1, MAPK3 [PMID 1330321, 3287375, 7898932, 7992057, 8223433, 8226933 and 102 more].
- RAPGEF1 changes the state of RAP1A [PMID 9560161, 10657627, 10753869, 10976102, 11114738, 11124936 and 21 more]; RAP1B [PMID 10657627, 10753869, 10976102, 11114738, 11278445, 11466412 and 19 more].
- SOS1 changes the state of ABI1, BRK1, CYFIP2, NCKAP1, WASF2 [PMID 1374684, 1381348, 1652056, 2466336, 2833705, 7543144 and 159 more]; ABI2, WASF1 [PMID 1374684, 1381348, 1652056, 2466336, 2833705, 7543144 and 151 more]; ADAP1 [PMID 1652056, 7982920, 8052307, 9029085, 9307042, 9593664 and 24 more]; AKT1 [PMID 1374684, 1381348, 1652056, 2466336, 2833705, 7543144 and 193 more]; AKT2 [PMID 1374684, 1381348, 1652056, 2466336, 2833705, 7543144 and 149 more]; AKT3 [PMID 1374684, 1381348, 1652056, 2466336, 2833705, 7543144 and 144 more]; APC, ARHGEF4 [PMID 1652056, 7982920, 8052307, 9029085, 9307042, 9593664 and 24 more]; ARAP3 [PMID 1652056, 7982920, 8052307, 9029085, 9307042, 9593664 and 24 more]; ARF6 [PMID 1652056, 7982920, 8052307, 9029085, 9307042, 9593664 and 27 more]; BTK [PMID 1374684, 1381348, 1652056, 2466336, 2833705, 7518558 and 152 more]; CYTH1 [PMID 1652056, 7982920, 8052307, 9029085, 9072969, 9307042 and 25 more]; CYTH2 [PMID 1652056, 7982920, 8052307, 9029085, 9072969, 9307042 and 27 more]; CYTH3 [PMID 1652056, 7982920, 8052307, 9029085, 9072969, 9307042 and 28 more]; DOK1 [PMID 1652056, 7982920, 8052307, 9029085, 9307042, 9593664 and 26 more]; GAB1 [PMID 1374684, 1381348, 1652056, 2466336, 2833705, 7543144 and 147 more]; GSN [PMID 1652056, 7982920, 8052307, 8744948, 9029085, 9307042 and 24 more]; HRAS [PMID 1371879, 1377053, 1379346, 1460037, 1532814, 1549362 and 261 more]; ITK [PMID 1652056, 7518558, 7982920, 8052307, 8629002, 8630736 and 29 more]; MAP2K1 [PMID 7760801, 7935374, 8394352, 8631303, 9560161, 9765155 and 5 more]; MTOR [PMID 1614535, 1652056, 7982920, 8052307, 9029085, 9307042 and 30 more]; PDPK1 [PMID 1374684, 1381348, 1652056, 2466336, 2833705, 7543144 and 146 more]; PIK3CA [PMID 1375946, 1381348, 1652056, 1718989, 7499247, 7513258 and 55 more]; PIK3R1 [PMID 1375946, 1381348, 1718989, 7499247, 7513258, 8383963 and 27 more]; RAC1 [PMID 1374684, 1381348, 1652056, 2466336, 2833705, 7479768 and 369 more]; SGK1 [PMID 1652056, 7982920, 8052307, 9029085, 9307042, 9593664 and 25 more]; VAV2 [PMID 1374684, 1381348, 1652056, 2466336, 2833705, 7543144 and 145 more].
- TRPC6 changes the state of CALM1 [PMID 1309948, 1883394, 2457808, 2844759, 5961668, 6122609 and 88 more]; CALM2, CALM3 [PMID 1883394, 8125934, 9846481, 10677043, 11287959, 11972023 and 13 more]; CAMK2A [PMID 1883394, 8125934, 9846481, 10677043, 10777564, 11287959 and 16 more]; CSNK1A1 [PMID 1883394, 8125934, 9630228, 9846481, 10677043, 11287959 and 11 more]; FKBP1A [PMID 1715244, 1883394, 8125934, 9846481, 10677043, 11287959 and 11 more]; MAPK1, MAPK3 [PMID 1330321, 1883394, 7898932, 7992057, 8125934, 8223433 and 84 more]; NFATC2 [PMID 1309948, 1883394, 2457808, 2844759, 5961668, 6218823 and 74 more]; NFATC3 [PMID 1309948, 1883394, 2457808, 2844759, 5961668, 6218823 and 71 more]; NOS3 [PMID 1883394, 8125934, 9846481, 10677043, 11287959, 11972023 and 11 more]; PPP3CB [PMID 1309948, 1883394, 2457808, 2844759, 5961668, 6218823 and 75 more]; PRKCA [PMID 1309948, 1883394, 2457808, 2844759, 5961668, 6218823 and 82 more]; PRKCB [PMID 1309948, 1883394, 2457808, 2844759, 5961668, 6218823 and 76 more]; PRKCD [PMID 1309948, 1883394, 2457808, 2844759, 5961668, 6218823 and 68 more]; PRKCG [PMID 1883394, 8125934, 9296496, 9846481, 10677043, 11287959 and 12 more]; PRRT2 [PMID 1883394, 8125934, 9846481, 10677043, 11287959, 11532940 and 11 more]; PTK2B [PMID 1883394, 8125934, 9846481, 10677043, 11287959, 11972023 and 12 more]; PTK2 [PMID 1883394, 8125934, 9846481, 10583594, 10640419, 10677043 and 17 more]; RASGRP2 [PMID 1309948, 1883394, 2457808, 2844759, 5961668, 6218823 and 73 more]; SPHK1 [PMID 1883394, 8125934, 9846481, 10463951, 10677043, 11287959 and 11 more].
- TRPV6 changes the state of CALM1 [PMID 1309948, 1883394, 2457808, 2844759, 5961668, 6122609 and 89 more]; CALM2, CALM3 [PMID 1883394, 8125934, 9846481, 10677043, 11287959, 11972023 and 13 more]; CAMK2A [PMID 1883394, 8125934, 9846481, 10677043, 10777564, 11287959 and 16 more]; CSNK1A1 [PMID 1883394, 8125934, 9630228, 9846481, 10677043, 11287959 and 11 more]; FKBP1A [PMID 1715244, 1883394, 8125934, 9846481, 10677043, 11287959 and 11 more]; MAPK1, MAPK3 [PMID 1330321, 1883394, 7898932, 7992057, 8125934, 8223433 and 84 more]; NFATC2 [PMID 1309948, 1883394, 2457808, 2844759, 5961668, 6218823 and 74 more]; NFATC3 [PMID 1309948, 1883394, 2457808, 2844759, 5961668, 6218823 and 71 more]; NOS3 [PMID 1883394, 8125934, 9846481, 10677043, 11287959, 11972023 and 11 more]; PPP3CB [PMID 1309948, 1883394, 2457808, 2844759, 5961668, 6218823 and 75 more]; PRKCA [PMID 1309948, 1883394, 2457808, 2844759, 5961668, 6218823 and 82 more]; PRKCB [PMID 1309948, 1883394, 2457808, 2844759, 5961668, 6218823 and 76 more]; PRKCD [PMID 1309948, 1883394, 2457808, 2844759, 5961668, 6218823 and 69 more]; PRKCG [PMID 1883394, 8125934, 9296496, 9846481, 10677043, 11287959 and 12 more]; PRRT2 [PMID 1883394, 8125934, 9846481, 10677043, 11287959, 11532940 and 11 more]; PTK2B [PMID 1883394, 8125934, 9846481, 10677043, 11287959, 11972023 and 12 more]; PTK2 [PMID 1883394, 8125934, 9846481, 10583594, 10640419, 10677043 and 51 more]; RASGRP2 [PMID 1309948, 1883394, 2457808, 2844759, 5961668, 6218823 and 73 more]; SPHK1 [PMID 1883394, 8125934, 9846481, 10463951, 10677043, 11287959 and 11 more].
- ZAP70 changes the state of CALM1, CALM2, CALM3 [PMID 1708307, 1883394, 8125934, 8316840, 8903320, 9115251 and 31 more]; CAMK2A [PMID 1883394, 8125934, 9846481, 10677043, 10777564, 11287959 and 16 more]; CSNK1A1, NFATC3 [PMID 1883394, 8125934, 9630228, 9846481, 10677043, 11287959 and 11 more]; FKBP1A [PMID 1715244, 1883394, 8125934, 9846481, 10677043, 11287959 and 11 more]; MAPK1, MAPK3 [PMID 1330321, 1883394, 7898932, 7992057, 8125934, 8223433 and 84 more]; NFATC2 [PMID 1708307, 1883394, 8125934, 8316840, 8903320, 9115251 and 32 more]; NOS3 [PMID 1883394, 8125934, 9846481, 10677043, 11287959, 11972023 and 11 more]; PPP3CB [PMID 1883394, 8125934, 9846481, 10677043, 11287959, 11972023 and 11 more]; PRKCA [PMID 1708307, 1883394, 8125934, 8316840, 8319594, 8486706 and 37 more]; PRKCB [PMID 1708307, 1883394, 8125934, 8316840, 8319594, 8903320 and 33 more]; PRKCD [PMID 1708307, 1883394, 7935392, 8125934, 8316840, 8319594 and 37 more]; PRKCG [PMID 1708307, 1883394, 8125934, 8316840, 8319594, 8903320 and 31 more]; PRRT2 [PMID 1708307, 1883394, 8125934, 8316840, 8903320, 9115251 and 30 more]; PTK2B [PMID 1883394, 8125934, 9846481, 10677043, 11287959, 11972023 and 12 more]; PTK2 [PMID 1883394, 8125934, 9846481, 10583594, 10677043, 11287959 and 11 more]; RASGRP2 [PMID 1708307, 1883394, 8125934, 8316840, 8903320, 9115251 and 30 more]; SPHK1 [PMID 1883394, 8125934, 9846481, 10463951, 10677043, 11287959 and 11 more].
- AKT1 controls phosphorylation of MTOR [PMID 1614535, 10499523, 10567225, 10910062, 11940578, 12036952 and 138 more].
- Each of ARF6, GNAI1, GNAI2, GNAI3, GNAO1, GNAZ, PRKCA, PRKCB, PRRT2, RAP1A, STAT1 controls phosphorylation of MAPK1, MAPK3 [PMID 1330321, 7898932, 7992057, 8223433, 8226933, 8248196 and 68 more].
- Each of CALM1, CALM2, CALM3 controls phosphorylation of STAT1 [PMID 11972023, 12817007].
- Each of CAMK2A, CAMK2B, CAMK2D, CAMK2G controls phosphorylation of STAT1 [PMID 9153303, 11972023, 12817007, 15322115].
- Each of CRKL, RAC1 controls phosphorylation of MAP3K1 [PMID 7600581, 7600582, 7992057, 8910292, 9305638, 9487126 and 9 more].
- GAB1 controls phosphorylation of MAP2K1 [PMID 7935374, 8394352, 8631303, 9560161, 9765155, 10330161 and 2 more].
- IFNG controls phosphorylation of CBL [PMID 9414268, 10657627]; MAP3K11 [PMID 15878863]; MAP3K1 [PMID 7600581, 7600582, 7992057, 8910292, 9305638, 9487126 and 9 more]; STAT1 [PMID 1281555, 7514165, 7537214, 7690989, 8156998, 8164674 and 9 more].
- IFNGR1 controls phosphorylation of CBL [PMID 9414268, 10657627]; MAP3K11 [PMID 15878863]; MAP3K1 [PMID 7600581, 7600582, 7992057, 8910292, 9305638, 9487126 and 9 more]; STAT1 [PMID 1281555, 7514165, 7537214, 7690989, 8156998, 8164674 and 5 more].
- JAK1 controls phosphorylation of CBL [PMID 9414268, 10657627]; MAP3K11 [PMID 15878863]; MAP3K1 [PMID 7600581, 7600582, 7992057, 8910292, 9305638, 9487126 and 9 more]; STAT1 [PMID 1281555, 7510216, 7514165, 7537214, 7544001, 7690989 and 154 more].
- JAK2 controls phosphorylation of CBL [PMID 7537740, 9414268, 10657627]; MAP3K11 [PMID 15878863]; MAP3K1 [PMID 7600581, 7600582, 7992057, 8910292, 9305638, 9487126 and 9 more]; STAT1 [PMID 1281555, 7514165, 7537214, 7690989, 8156998, 8164674 and 158 more].
- MAP2K1 controls phosphorylation of MAPK1 [PMID 1330321, 1381507, 7559390, 7651428, 7898932, 7992057 and 938 more]; MAPK3 [PMID 1330321, 1381507, 1835084, 7535768, 7559390, 7651428 and 1060 more].
- MAP3K1 controls phosphorylation of MAP2K1 [PMID 7935374, 8394352, 8631303, 9560161, 9765155, 10330161 and 3 more].
- MAP3K11 controls phosphorylation of CEBPB [PMID 10995751, 12048245, 15878863]; MAP3K1 [PMID 7600581, 7600582, 7992057, 8910292, 9305638, 9487126 and 9 more].
- Each of MAPK1, MAPK3 controls phosphorylation of CEBPB [PMID 8384717, 10995751, 12048245, 12213825, 15878863, 16009338 and 13 more].
- PIK3CA controls phosphorylation of AKT1 [PMID 8524413, 8617294, 8978681, 9065430, 9108028, 9109420 and 540 more]; PRKCD [PMID 12817007].
- PIK3R1 controls phosphorylation of AKT1 [PMID 8524413, 8617294, 8978681, 9065430, 9108028, 9109420 and 1285 more]; PRKCD [PMID 12817007].
- PRKCD controls phosphorylation of MAP2K1 [PMID 7935374, 8394352, 8631303, 9560161, 9765155, 10330161 and 2 more]; STAT1 [PMID 7543024, 9153303, 10542198, 10645003, 10748192, 10792030 and 93 more].
- PTPN11 controls phosphorylation of IFNGR1 [PMID 7514165, 7777519, 8156998, 8232552, 10022928, 12438563]; JAK1, JAK2 [PMID 7514165, 7777519, 8156998, 8232552, 8943354, 10022928 and 1 more].
- PTPN2 controls phosphorylation of STAT1 [PMID 11909529, 12138178, 16431927, 19171783].
- SOS1 controls phosphorylation of MAP2K1 [PMID 7935374, 8394352, 8631303, 9560161, 9765155, 10330161 and 2 more]; MAPK1, MAPK3 [PMID 1330321, 7898932, 7992057, 8223433, 8226933, 8248196 and 68 more]; MTOR [PMID 1614535, 10499523, 15051500].
- Each of IFNG, IFNGR1, JAK1, JAK2 controls transport of PTPN11 [PMID 12270932].
- CEBPB controls expression of DAPK1; IRF9 [PMID 10777554, 10995751, 12048245, 12050152, 15878863].
- Each of CREBBP, EP300 controls expression of IRF1 [PMID 8608597, 8608598, 9336467, 14670297, 17606919]; IRF9 [PMID 10777554, 10995751, 12048245, 12050152, 15878863].
- Each of IRF1, PIAS4 controls expression of SOCS1 [PMID 10485906, 14670297, 17606919].
- PTGES2 controls expression of IRF9 [PMID 10777554, 10995751, 12048245, 12050152, 15878863].
- STAT1 controls expression of CASP1 [PMID 17032168]; IRF1 [PMID 8608597, 8608598, 9336467, 10820245, 14670297, 17606919]; SMAD7 [PMID 8194369, 9013947, 9420430, 9551976, 9858567, 10067896 and 11 more]; SOCS1 [PMID 10485906, 11839568, 14670297, 16540365, 17606919].
- Each of GAB1, HRAS, JAK1, LCK, PTPN11, SOS1 catalyses a step that precedes the step catalysed by JAK2 [PMID 1652056, 7556092, 7982920, 8052307, 8643691, 9029085 and 34 more].
- Each of PIK3CA, PIK3R1 catalyses a step that precedes the step catalysed by JAK2 [PMID 1652056, 7556092, 7982920, 8052307, 8643691, 8744948 and 36 more].
- Each of CD247, CD3D, CD3E, CD3G, CD4, CNGA1, CNGA3, CNGB1, CNGB3, FLNA, GNAI1, GNAI2, GNAI3, GNAO1, GNAZ, HLA-DRA, HLA-DRB1, IFNG, IFNGR1, JAK1, JAK2, LCK, ORAI1, PRKCQ, SH3BP2, TRAC, TRBC1, TRPC3, TRPC6, TRPV6, ZAP70 controls transport of the chemical Ca ++ [PMID 1883394, 8125934, 9846481, 10677043, 11287959, 11972023 and 10 more].
- Found in complexes with one another: IFNG, IFNGR1, JAK1, JAK2, PTPN2 [PMID 10857556, 12039028, 12040185, 12773095, 14564341, 15541651 and 2 more].
- Found in complexes with one another: IFNG, IFNGR1, JAK1, JAK2, SOCS1 [PMID 14607831, 15734145].
- Found in complexes with one another: CREBBP, STAT1 [PMID 8986769].
- Found in complexes with one another: EP300, STAT1.
- Found in complexes with one another: PIAS1, STAT1.
- Found in complexes with one another: PIAS4, STAT1.
- Found in complexes with one another: PTPN11, STAT1.
- Found in complexes with one another: CALM1, CAMK2A [PMID 19671701].
- Found in complexes with one another: CALM1, CAMK2B.
- Found in complexes with one another: CALM1, CAMK2D.
- Found in complexes with one another: CALM1, CAMK2G.
- Found in complexes with one another: CALM2, CAMK2A [PMID 19671701].
- Found in complexes with one another: CALM2, CAMK2B.
- Found in complexes with one another: CALM2, CAMK2D.
- Found in complexes with one another: CALM2, CAMK2G.
- Found in complexes with one another: CALM3, CAMK2A [PMID 19671701].
- Found in complexes with one another: CALM3, CAMK2B.
- Found in complexes with one another: CALM3, CAMK2D.
- Found in complexes with one another: CALM3, CAMK2G.
- Found in complexes with one another: CEBPB, CREBBP, PTGES2.
- Found in complexes with one another: CEBPB, EP300, PTGES2.
- Found in complexes with one another: CBL, CRKL, RAPGEF1 [PMID 9546424, 11114738, 11804588].
- Found in complexes with one another: PIK3CA, PIK3R1 [PMID 10372961, 10508235, 11114738, 13678960, 14681455, 15689573 and 7 more].


Pathway: IFN-gamma pathway